microRNA: hsa-miR-1229-3p
Species: Homo sapiens
Database: miRTarBase
Content: experimentally tested microRNA to target interactions; genes are those of the organism named

Repressed targets with strong evidence (1):
- SORL1 (sortilin related receptor 1): Luciferase reporter assay, qRT-PCR, Western blot; PMID 27328823

Weak evidence from CLASH, PMID 23622248 (134):
- SRCAP (Snf2 related CREBBP activator protein)
- CLSTN3 (calsyntenin 3)
- POLR2D (RNA polymerase II subunit D)
- SRP72 (signal recognition particle 72)
- ITGA5 (integrin subunit alpha 5)
- DCAF7 (DDB1 and CUL4 associated factor 7)
- VWA8 (von Willebrand factor A domain containing 8)
- MYDGF (myeloid derived growth factor)
- TRRAP (transformation/transcription domain associated protein)
- CEP152 (centrosomal protein 152)
- SCAMP5 (secretory carrier membrane protein 5)
- CEP55 (centrosomal protein 55)
- DDX23 (DEAD-box helicase 23)
- STAT5B (signal transducer and activator of transcription 5B)
- SLC16A13 (solute carrier family 16 member 13)
- BAP1 (BRCA1 associated deubiquitinase 1)
- NEU3 (neuraminidase 3)
- BET1L (Bet1 golgi vesicular membrane trafficking protein like)
- ACLY (ATP citrate lyase)
- DCTD (dCMP deaminase)
- NME2 (NME/NM23 nucleoside diphosphate kinase 2)
- RNF40 (ring finger protein 40)
- ERC1 (ELKS/RAB6-interacting/CAST family member 1)
- CTDNEP1 (CTD nuclear envelope phosphatase 1)
- GPI (glucose-6-phosphate isomerase)
- PPP6R1 (protein phosphatase 6 regulatory subunit 1)
- LRIT1 (leucine rich repeat, Ig-like and transmembrane domains 1)
- KIF24 (kinesin family member 24)
- NAPEPLD (N-acyl phosphatidylethanolamine phospholipase D)
- BRD2 (bromodomain containing 2)
- CRISP3 (cysteine rich secretory protein 3)
- MPP2 (MAGUK p55 scaffold protein 2)
- RPL3 (ribosomal protein L3)
- EEF2 (eukaryotic translation elongation factor 2)
- AIF1L (allograft inflammatory factor 1 like)
- RPGRIP1L (RPGRIP1 like)
- TIA1 (TIA1 cytotoxic granule associated RNA binding protein)
- TARDBP (TAR DNA binding protein)
- FMNL2 (formin like 2)
- FOXP1 (forkhead box P1)
- H3C1 (H3 clustered histone 1)
- ZMYM2 (zinc finger MYM-type containing 2)
- ACOT7 (acyl-CoA thioesterase 7)
- RTL6 (retrotransposon Gag like 6)
- SIK2 (salt inducible kinase 2)
- HNRNPD (heterogeneous nuclear ribonucleoprotein D)
- TNRC6B (trinucleotide repeat containing adaptor 6B)
- SAFB (scaffold attachment factor B)
- IGF2BP1 (insulin like growth factor 2 mRNA binding protein 1)
- CSDE1 (cold shock domain containing E1)
- PITPNB (phosphatidylinositol transfer protein beta)
- SFPQ (splicing factor proline and glutamine rich)
- ALS2 (alsin Rho guanine nucleotide exchange factor ALS2)
- NAA50 (N-alpha-acetyltransferase 50, NatE catalytic subunit)
- DAG1 (dystroglycan 1)
- MED19 (mediator complex subunit 19)
- CEP350 (centrosomal protein 350)
- PTPRF (protein tyrosine phosphatase receptor type F)
- EPB41L2 (erythrocyte membrane protein band 4.1 like 2)
- COIL (coilin)
- FOXK1 (forkhead box K1)
- INO80D (INO80 complex subunit D)
- MDK (midkine)
- TUBA1B (tubulin alpha 1b)
- FEN1 (flap structure-specific endonuclease 1)
- RPS15 (ribosomal protein S15)
- CTNND1 (catenin delta 1)
- NUP210 (nucleoporin 210)
- PRDX4 (peroxiredoxin 4)
- HADHB (hydroxyacyl-CoA dehydrogenase trifunctional multienzyme complex subunit beta)
- HYPK (huntingtin interacting protein K)
- PHRF1 (PHD and ring finger domains 1)
- CTNNBL1 (catenin beta like 1)
- AHCYL1 (adenosylhomocysteinase like 1)
- AP2M1 (adaptor related protein complex 2 subunit mu 1)
- INTS10 (integrator complex subunit 10)
- SPOUT1 (SPOUT domain containing methyltransferase 1)
- MAPKAPK2 (MAPK activated protein kinase 2)
- NXPE3 (neurexophilin and PC-esterase domain family member 3)
- PHF8 (PHD finger protein 8)
- KMT2D (lysine methyltransferase 2D)
- OPA3 (outer mitochondrial membrane lipid metabolism regulator OPA3)
- PRKRIP1 (PRKR interacting protein 1)
- HNRNPUL1 (heterogeneous nuclear ribonucleoprotein U like 1)
- PBRM1 (polybromo 1)
- KDM5C (lysine demethylase 5C)
- TSC22D3 (TSC22 domain family member 3)
- HNRNPA1 (heterogeneous nuclear ribonucleoprotein A1)
- CTCF (CCCTC-binding factor)
- PHGDH (phosphoglycerate dehydrogenase)
- KCTD15 (potassium channel tetramerization domain containing 15)
- ZNF687 (zinc finger protein 687)
- ADPRS (ADP-ribosylserine hydrolase)
- EIF4G2 (eukaryotic translation initiation factor 4 gamma 2)
- H4C3 (H4 clustered histone 3)
- ZDHHC7 (zDHHC palmitoyltransferase 7)
- CDC42EP4 (CDC42 effector protein 4)
- RPL7A (ribosomal protein L7a)
- SCD (stearoyl-CoA desaturase)
- GTF2I (general transcription factor IIi)
- CPNE1 (copine 1)
- ABCC5 (ATP binding cassette subfamily C member 5)
- PAK4 (p21 (RAC1) activated kinase 4)
- KPNB1 (karyopherin subunit beta 1)
- CDKN1A (cyclin dependent kinase inhibitor 1A)
- ATP5F1A (ATP synthase F1 subunit alpha)
- OTUD7B (OTU deubiquitinase 7B)
- HNRNPA3 (heterogeneous nuclear ribonucleoprotein A3)
- CPT1B (carnitine palmitoyltransferase 1B)
- SORBS3 (sorbin and SH3 domain containing 3)
- NF2 (NF2, moesin-ezrin-radixin like (MERLIN) tumor suppressor)
- SLC39A7 (solute carrier family 39 member 7)
- RUVBL2 (RuvB like AAA ATPase 2)
- CHCHD2 (coiled-coil-helix-coiled-coil-helix domain containing 2)
- LRBA (LPS responsive beige-like anchor protein)
- KRT28 (keratin 28)
- SAE1 (SUMO1 activating enzyme subunit 1)
- YWHAZ (tyrosine 3-monooxygenase/tryptophan 5-monooxygenase activation protein zeta)
- TUSC3 (tumor suppressor candidate 3)
- SUPT5H (SPT5 homolog, DSIF elongation factor subunit)
- PPP4C (protein phosphatase 4 catalytic subunit)
- TUBG1 (tubulin gamma 1)
- EML1 (EMAP like 1)
- ZNF264 (zinc finger protein 264)
- PSMC5 (proteasome 26S subunit, ATPase 5)
- GAPDH (glyceraldehyde-3-phosphate dehydrogenase)
- MAD2L2 (mitotic arrest deficient 2 like 2)
- ARL6IP1 (ARL6 interacting reticulophagy regulator 1)
- SNX12 (sorting nexin 12)
- WDCP (WD repeat and coiled coil containing)
- PHC1 (polyhomeotic homolog 1)
- PTBP3 (polypyrimidine tract binding protein 3)
- CDIPT (CDP-diacylglycerol--inositol 3-phosphatidyltransferase)
- REXO2 (RNA exonuclease 2)

Weak evidence from HITS-CLIP, PMID 19536157 (13):
CAVIN1 CHD4 CLLU1-AS1 DNAJC9 FAM229B LETMD1 PANK2 RAB31 SRF TRAF7 TRIM27 UGT2B4 ZNF207

Weak evidence from HITS-CLIP, PMID 23313552 (8):
CNNM3, IER3IP1, KLHL15, NRIP1, PRY, PRY2, SPRING1, ZNF383

Weak evidence from HITS-CLIP, PMID 23824327 (21):
- IGFBP5 (insulin like growth factor binding protein 5)
- PPL (periplakin)
- PMEPA1 (prostate transmembrane protein, androgen induced 1)
- ZNF324B (zinc finger protein 324B)
- CALCOCO2 (calcium binding and coiled-coil domain 2)
- GABPB1 (GA binding protein transcription factor subunit beta 1)
- MYO5B (myosin VB)
- NRIP3 (nuclear receptor interacting protein 3)
- JMY (junction mediating and regulatory protein, p53 cofactor)
- TIMM8A (translocase of inner mitochondrial membrane 8A)
- TM9SF4 (transmembrane 9 superfamily member 4)
- VWC2L (von Willebrand factor C domain containing 2 like)
- ZDHHC22 (zDHHC palmitoyltransferase 22)
- CXCR5 (C-X-C motif chemokine receptor 5)
- HNRNPK (heterogeneous nuclear ribonucleoprotein K)
- WDR3 (WD repeat domain 3)
- GFPT1 (glutamine--fructose-6-phosphate transaminase 1)
- PTDSS1 (phosphatidylserine synthase 1)
- MED18 (mediator complex subunit 18)
- SCO1 (synthesis of cytochrome C oxidase 1)
- ZNF175 (zinc finger protein 175)

Weak evidence from HITS-CLIP, PMID 27418678 (5):
GABPB2, JAKMIP2, PSMB5, REEP5, SNAP47

Weak evidence from PAR-CLIP, PMID 20371350 (5):
ZNF525 ZNF780A IL36R ZNF195 RRAGD

Weak evidence from PAR-CLIP, PMID 21572407 (1):
MYBL1

Weak evidence from PAR-CLIP, PMID 22012620 (6):
P2RY2 ORMDL3 ACKR5 SETD7 MCUR1 IPO7

Weak evidence from PAR-CLIP, PMID 22100165 (1):
HUNK

Weak evidence from PAR-CLIP, PMID 22291592 (1):
- GATA6 (GATA binding protein 6)

Weak evidence from PAR-CLIP, PMID 23446348 (4):
BIRC5, ZFP69B, ZNF268, ZNF781

Weak evidence from PAR-CLIP, PMID 23592263 (2):
- CELF1 (CUGBP Elav-like family member 1)
- NETO2 (neuropilin and tolloid like 2)

Weak evidence from PAR-CLIP, PMID 26701625 (2):
- SEMA6B (semaphorin 6B)
- ZNF669 (zinc finger protein 669)

Weak evidence from PAR-CLIP, PMID 27292025 (3):
ABCF3, MRPL51, TACO1
